DTX2 (deltex homolog 2 (Drosophila))
Signalling relations curated in SPIKE. Organism: Homo sapiens.

Interacts with: VSNL1 (IP) [PMID 16189514, 16713569]; UBQLN4 (IP) [PMID 16713569]; NCS1 (IP) [PMID 16189514, 16713569]; RFX6 (IP) [PMID 16189514, 16713569]; UBE2D4 (IP) [PMID 16189514, 16713569]; NCALD (IP) [PMID 16189514, 16713569]; TRIP13 (IP) [PMID 16189514, 16713569]; SFN [PMID 15778465]; HPCAL4 (IP) [PMID 16189514, 16713569]; RHOXF2 (Y2H) [PMID 16189514]; RBPMS (IP) [PMID 16189514, 16713569]; PLSCR1 (IP) [PMID 16189514, 16713569]; HPCAL1 (IP) [PMID 16189514, 16713569]